Kinetic measurements of one enzymatic reaction
Bos taurus: alcohol dehydrogenase (NADP+) (EC 1.1.1.2), AKR1A1 (Q3ZCJ2). Source: Purification and Characterization of a Reduced Nicotinamide Adenine Dinucleotide Phosphate-linked Aldehyde Reductase from Brain (PMID 4393513).
  - forward direction; pH 7, 22 °C; concentration(NADPH) 0.00016 M, Vmax 3.15e-07 mol s^-1 g^-1, Km(4-Tolualdehyde) 2e-05 M

Reaction: H+ + NADPH + 4-Tolualdehyde <-> NADP+ + Toluene (SABIO-RK)